Pathway figure: Hole-in-One Mutant Phenotypes Link EGFR/ERK Signaling to Epithelial Tissue Repair in Drosophila
Paper: Hole-in-One Mutant Phenotypes Link EGFR/ERK Signaling to Epithelial Tissue Repair in Drosophila. Jennifer A. Geiger, et al. PLoS One. 2011;6(11):e28349. PMC3226689, F7
Automatic matches of the figure's words to Homo sapiens gene names (unchecked): EGFR, FOS, DDC, MSN

Caption: Several signals are generated upon wounding, which activate different RTKs at the cell membrane, such as EGFR and Stitcher. These RTKs activate the ERK pathway leading to activation of Grh and Fos transcription factors, which subsequently induce the expression of cuticle repair genes (Ddc and Msn). One hypothesis for Holn1 function is that Holn1 is involved in the transcription and/or splicing of components of the ERK/Grh/Fos pathway in the nucleus and thereby contribute to proper wound healing.
